15 reactions in ModelSEED biochemistry, ordered through shared intermediates.

1. (3S)-2,3-epoxy-2,3-dihydrosqualene mutase (cyclizing, beta-amyrin-forming) (rxn04330): Squalene 2,3-oxide => beta-Amyrin. EC 5.4.99.39
2. beta-amyrin,NADPH:oxygen 11-oxidoreductase (hydroxylating) (rxn16656): NADPH + O2 + H+ + beta-Amyrin => H2O + NADP + 11alpha-Hydroxy-beta-amyrin. EC 1.14.13.134
3. 11alpha-hydroxy-beta-amyrin,NADPH:oxygen 11-oxidoreductase (rxn16657): NADPH + O2 + H+ + 11alpha-Hydroxy-beta-amyrin => 2 H2O + NADP + 11-Oxo-beta-amyrin. EC 1.14.13.134
4. unnamed reaction (rxn42128): O2 + Reduced flavin + 11-Oxo-beta-amyrin <=> H2O + H+ + Flavin + 30-hydroxy-11-oxo-beta-amyrin
5. unnamed reaction (rxn44026): O2 + Reduced flavin + 30-hydroxy-11-oxo-beta-amyrin <=> 2 H2O + H+ + Flavin + glycyrrhetaldehyde
6. unnamed reaction (rxn44671): O2 + Reduced flavin + glycyrrhetaldehyde <=> H2O + 2 H+ + Flavin + 3-beta-hydroxyglycyrrhetinate
7. 30-hydroxy-beta-amyrin 11-hydroxylase (rxn23101): NADPH + O2 + H+ + 30-hydroxy-beta-amyrin => H2O + NADP + 11alpha,30-dihydroxy-beta-amyrin. EC 1.14.13.-
8. unnamed reaction (rxn47393): O2 + Reduced flavin + 11alpha,30-dihydroxy-beta-amyrin <=> 2 H2O + H+ + Flavin + 30-hydroxy-11-oxo-beta-amyrin
9. unnamed reaction (rxn41000): O2 + Reduced flavin + 30-oxo-beta-amyrin <=> H2O + 2 H+ + Flavin + 11-deoxoglycyrrhetinate
10. unnamed reaction (rxn41016): 11-deoxoglycyrrhetinate => 3-beta-hydroxyglycyrrhetinate
11. unnamed reaction (rxn42595): O2 + Reduced flavin + 11alpha-Hydroxy-beta-amyrin <=> 2 H2O + H+ + Flavin + 11-Oxo-beta-amyrin
12. unnamed reaction (rxn43717): O2 + Reduced flavin + 30-hydroxy-beta-amyrin <=> H2O + H+ + Flavin + 11alpha,30-dihydroxy-beta-amyrin
13. unnamed reaction (rxn45450): O2 + beta-Amyrin + Reduced flavin <=> H2O + H+ + Flavin + 11alpha-Hydroxy-beta-amyrin
14. unnamed reaction (rxn47407): O2 + Reduced flavin + 30-hydroxy-beta-amyrin <=> 2 H2O + H+ + Flavin + 30-oxo-beta-amyrin
15. unnamed reaction (rxn47561): O2 + beta-Amyrin + Reduced flavin <=> H2O + H+ + Flavin + 30-hydroxy-beta-amyrin

The MetaCyc pathway above is glycyrrhetinate biosynthesis.
Classes: Triterpenoid Biosynthesis; Terpenoid Biosynthesis; Secondary Metabolite Biosynthesis